Pathway figure: HDAC9 promotes glioblastoma growth via TAZ-mediated EGFR pathway activation
Paper: HDAC9 promotes glioblastoma growth via TAZ-mediated EGFR pathway activation. Rui Yang, et al. Oncotarget. 2015 Apr 10;6(10):7644-7656. PMC4480706, F8
Automatic matches of the figure's words to Homo sapiens gene names (unchecked): HDAC9, EGFR, CDK2

Caption: HDAC9 interacts with TAZ, enhances the expression of TAZ, and then phosphorylates EGFR. The phosphorylation of EGFR activates PI3K and ERK signaling pathways, increases the expression of cyclin E and CDK2, accelerates cell cycle progression, and then promotes cell proliferation and tumor progression in GBM.
